An enzyme

## Reactions in KEGG
ATP + GMP + L-Cysteine <=> 6-(L-Cystein-S-yl)-6-deoxy-5'-guanylate + AMP + Diphosphate (R13695)
6-(Adenylyl)-5'-guanylate + L-Cysteine <=> 6-(L-Cystein-S-yl)-6-deoxy-5'-guanylate + AMP (R13694)

The enzyme described above: guanine nucleotide---L-cysteine ligase
EC 6.2.2.4
Also called: ycfA (gene name)

## Orthologs
guanine nucleotide---L-cysteine ligase (ycfA, K29280)
